Text mining of the figure suggests these Homo sapiens genes: BCR, NOTCH2, BTK

Caption: Becoming a follicular or a MZ B-cell?. Left panel: Strong signalling through BcR activates Bruton's tyrosine kinase (BTK), which in turn activates the canonical nuclear factor-kB (NF-kB) signalling pathway and prevents the cleavage of Notch2. BAFF-BAFF-R interactions deliver survival signals through NF-KB activation. Right panel: Notch2 can interact with its ligand, Delta-Like 1 (DL1), specifically expressed by the endothelial cells of red pulp venules in mice. This interaction initiates the cleavage of Notch2, which is not inhibited by weak BcR signalling. The intracellular domain of Notch2 enters into the nucleus where it interacts with Mastermind-like 1 (MAML1) and RBP-J transcription factors. This transcriptional complex induces the commitment of B-cells towards MZ B-cells. BAFF-BAFF-R interactions deliver survival signals through canonical NF-KB activation.
Paper: Revisiting the B-cell compartment in mouse and humans: more than one B-cell subset exists in the marginal zone and beyond. Olivier Garraud, et al. BMC Immunol. 2012;13:63-63. PMC3526508, Figure 2
Pathway figure: Becoming a follicular or a MZ B-cell?
